STAG2: innate immunity interactions
Curated in InnateDB. Organism: Homo sapiens.

IRF4 interacts with STAG2 (physical association; STAG2 dna). chromatin immunoprecipitation assays, B cell, myeloma cell line, PMID 18568025